Category: ABC transporter superfamily, ABCG
Organism: Homo sapiens
Source: UniProt family, family

Members (5):
1. ABCG1, ABCG2, ABCG4, ABCG5, ABCG8